TIMELESS-TIPIN
Signalling relations curated in SPIKE. Organism: Homo sapiens.

- Complex with members: TIMELESS, TIPIN
- Interacts with: RPA1 (IP) [PMID 17141802]